EC 3.1.1.11: pectinesterase (BRENDA) (part 11 of 14)
Reaction: Pectin + n H2O = n methanol + pectate

pH stability:
- 1.1 (5°C, 72 h, stable); Athelia rolfsii [Yoshihara 1977]
- 1.1-10 (stable); Athelia rolfsii [Yoshihara 1977]
- 2-6.5 (purified recombinant enzyme, 37°C, 1 h, over 80% activity remaining); Aspergillus niger [Zhang 2018]
- 3-7 (isoenzyme PE I is stable); Aspergillus oryzae [Ueda 1982]
- 4 (pectinesterase I is stable, complete loss of activity of pectinesterase II after 6 h); Citrus sinensis [Versteeg 1979]
- 4-7 (stable); Aspergillus oryzae [Kitamoto 1999]
- 4-8.5 (24 h, 30°C, stable); Acrocylindrium sp. [Kimura 1973]
- 4-9 (40°C, 30 min, stable); Aspergillus oryzae [Lim 1983]
- 4-9 (isoenzyme PE II is stable); Aspergillus oryzae [Ueda 1982]
- 5 (purified recombinant enzyme, 37°C, 1 h, completely stable at); Aspergillus niger [Zhang 2018]
- 5-7 (at both sides of this pH range the stability decreases slightly); Aspergillus aculeatus [Plaza 2008]
- 7 (pectinesterase I and II, stable for at least 24 h); Citrus sinensis [Versteeg 1979]
- 7-8 (purified recombinant enzyme, 37°C, 1 h, about 20% activity remaining); Aspergillus niger [Zhang 2018]
- 8-9 (recombinant enzyme, CtPME retains 85% activity); Acetivibrio thermocellus [Rajulapati 2017]
- 9 (no activity at pH 9); Arabidopsis thaliana [De-la-Pena 2008]

Thermal stability:
- activity not completely abolished after pasteurization; Citrus sinensis [Ingallinera 2005]
- immobilization stabilzes the enzyme; Prunus armeniaca [Karakus 2008]
- thermal and high-pressure inactivation kinetics of the two major isoenzymes, a thermolabile and a thermostable one, inactivation kinetics at pH 6.0 are accurately described by a first-order model, overview, the thermostable isoenzyme is pressure-stable, overview; Solanum lycopersicum [Plaza 2007]
- 10-20 °C (purified recombinant enzyme, pH 3.8, 1 h, completely stable); Aspergillus niger [Zhang 2018]
- 100 °C (5-15 min, complete inactivation); cranberry [Versteeg 1979]
- 106-125 °C (only slight loss of activity when incubated for 5 min); Psidium guajava [Leite 2005]
- 30 °C; Acrocylindrium sp., Athelia rolfsii [Versteeg 1979]
- 30 °C (24 h, pH 4.0-8.5, quite stable); Acrocylindrium sp. [Kimura 1973]
- 30 °C (57% loss of activity after 20 h at pH 1.1, 23% loss of activity after 20 h at pH 2.0); Athelia rolfsii [Yoshihara 1977]
- 30 °C (inactivation kinetics, overview); Hippophae rhamnoides subsp. rhamnoides, Hippophae rhamnoides subsp. mongolica [Harrison 2006]
- 30 °C (pectinesterase II is labile); Citrus sinensis [Versteeg 1979]
- 30 °C (the optimum temperature for the activity of pectimethylesterase is 30°C, however, within 10 min of heating approximately 50% loss of enzyme activity is lost, additional 10 min of heating results in retention of only 9% enzyme activity, and further heating results in complete loss of enzyme activity); Aspergillus pseudoglaucus [Arotupin 2008]
- 30-50 °C (extracellular enzyme in orange juice, loss of about 70% activity at 30-40°C, inactivation after 5 min, thermal inactivation kinetics, overview); Citrus sinensis [Torres 2016]
- 30-55 °C (incubation at 30°C has little but significant effect on enzyme activity, the incubation at 55°C abolishes over 95% of enzyme activity); Arabidopsis thaliana [Dedeurwaerder 2009]
- 30-70 °C (the enzyme is completely stable at 40°C for 10 min, shows over 50% activity in the range of 30-45°C, and loses all of its activity at 80°C after 10 min, t1/2 at 60°C, 65°C, and 79°C is 18.9 min, 5.4 min, and 2.2 min, respectively, thermal inactivation kinetics); Prunus armeniaca [Uenal 2015]
- 35 °C (10 min, stable); Naganishia albida [Finzenhagen 1984]
- 35-45 °C (the residual activity of apple pectin methyl esterase under atmospheric pressure exhibits some fluctuations after mild heat at 35, 45, and 55°C, it seems that apple pectin methyl esterase is activated at 35 or 45°C, but the two temperatures have no significant effects on the residual activity as compared to the control sample, although the residual activity of apple pectin methyl esterase is reduced at 55°C as the treatment time increases, and a significant reduction of the residual activity is obtained after 30 min, the maximum reduction of apple pectin methyl esterase activity is still less than 20% for 60 min); Malus sp. [Zhi 2008]
- 35-50 °C (purified recombinant enzyme, pH 3.8, 1 h, about 50% activity remaining); Aspergillus niger [Zhang 2018]
- 38 °C (5-15 min, inactivation); Clostridium multifermentans [Versteeg 1979]
- 4-50 °C (the enzyme is very stable at 4°C. At 50°C the enzyme is stable up to 2 h as it retains 70% of its activity); Solanum lycopersicum [Kant 2012]
- 40 °C (16 min, in absence of substrate, stable up to); Dickeya chrysanthemi [Pitkänen 1992]
- 40 °C (30 min, pH 4.0-9.0, isoenzyme PE II is stable); Aspergillus oryzae [Lim 1983]
- 40 °C (5 h, stable); Dickeya chrysanthemi [Shevchik 1996]
- 40 °C (no loss of activity at atmospheric pressure and at pressures up to 700 MPa); Solanum lycopersicum [Van Den Broeck 2000]
- 40 °C (the enzyme remains stable for 1 h at 40°C); Penicillium oxalicum [Tu 2014]
- 40-50 °C (stable); Aspergillus japonicus [Semenova 2003]
- 40-70 °C (recombinant enzyme, CtPME retains 80% activity); Acetivibrio thermocellus [Rajulapati 2017]
- 42-62 °C (freshly squeezed orange juices processed at temperatures of 62°C or above are characterized by minor residual enzyme activities, the juice processed at 52°C with a residual enzyme activity of 33.8% is hardly inferior in terms of cloud stability within the first 14 days, after the juice is processed at 42°C rapid clarification occurs within the first 8 days consistent with undetectable enzyme deactivation); Citrus sinensis [Hirsch 2008]
- 45 °C (10 min, 45% loss of maximal activity); Naganishia albida [Finzenhagen 1984]
- 5-45 °C (enzyme Sl-PME remains stable up to 35°C, activity decreases by 25% at 40°C and is completely abolished at 45°C); Sphenophorus levis [Habrylo 2018]
- 50 °C (10 min, 50% loss of activity); Naganishia albida [Finzenhagen 1984]
- 50 °C (10 min, pH 3.0 or 10.0, complete inactivation); Citrus natsudaidai [Manabe 1973]
- 50 °C (10 min, pH 8.0, about 45% loss of activity); Citrus natsudaidai [Manabe 1973]
- 50 °C (240 min, pH 5.0, 1 h, 50% loss of activity); Citrus natsudaidai [Manabe 1973]
- 50 °C (43% loss of activity within 15 min at atmospheric pressure); Aspergillus aculeatus [Dirix 2005]
- 50 °C (60 min, 20% loss of activity); Carica papaya [Lourenco 1984]
- 50 °C (90% of activity remaining after 50 min); Citrus sinensis [Do Amaral 2005]
- 50 °C (half-life: 10 min); Dickeya chrysanthemi [Shevchik 1996]
- 50 °C (no loss of activity after 20 min); Dickeya chrysanthemi [Laurent 2000]
- 50 °C (no loss of activity within 2 h); Ficus pumila var. awkeotsang [Peng 2005]
- 50 °C (pH 6.0, 16 min, 50% loss of activity); Dickeya chrysanthemi [Pitkänen 1992]
- 50 °C (pH 8.0, stable up to); Aspergillus oryzae [Lim 1983]
- 50 °C (stable up to); Aspergillus oryzae [Ueda 1982]
- 50-60 °C (recombinant enzyme, CtPME retains 90% activity in the temperature range); Acetivibrio thermocellus [Rajulapati 2017]
- 50-60 °C (thermal inactivation at 50°C for 1 and 2 min, shows a PME relative activity of 20 and 15% respectively, there is virtually no reduction of the relative activity of the enzyme heated to 60°C for 30 s); Citrus x paradisi [Riener 2009]
- 50-91 °C (In the case of orange pectin methyl esterase no inactivation is achieved below 50°C and around 8% remaining activity is found at 83°C. As for inactivation of purified orange PME around 6% remaining activity is found at 72.5°C. In orange juice-milk based beverages from 65 to 72.5°C only the labile pectin methyl esterase fraction is inactivated whereas the stable fraction does not inactivate. It is necessary to increase the temperature to 90°C for 1 min to inactivate the stable fraction. As for pectin methyl esterase inactivation in the orange juice-milk based beverage, no inactivation is found below 63°C for 5 min and around 3.5% remaining activity is found at 91°C.); Citrus sinensis [Sampedro 2008]
- 50-98 °C (guava PME retains 96.8% of activity after 300 min in 90°C, retains 101.85% of its specific activity after 60 min of incubation at 50°C, the PME enzyme retains 75.4%, 86.2% and 90.4% of its specific activity after 60 min of incubation, respectively, at 80°C, 90°C, and 98°C); Psidium guajava [Carvalho 2008]
- 50-98 °C (no loss of activity within 60 min); Psidium guajava [Leite 2005]
- 52-92 °C (total pectin methylesterase activity rapidly declines between 52 and 72°C after 12 s incubation. Heating at temperatures above 72°C for 12 s inactivates the thermo-labile pectin methylesterase isoenzymes almost completely); Citrus sinensis, Citrus limon, Citrus reticulata [Hirsch 2011]
- 54-63 °C (inactivation rate constants increase with increasing temperature); Fragaria x ananassa [Ly Nguyen 2002]
- 55 °C; Acrocylindrium sp. [Versteeg 1979]
- 55 °C (10 min, pH 4.0, inactivation); Athelia rolfsii [Yoshihara 1977]
- 55 °C (5-15 min, inactivation); Coniella diplodiella [Versteeg 1979]
- 55 °C (50% loss of activity after 5 min); Dickeya chrysanthemi [Laurent 2000]
- 55 °C (75% of activity after 60 min); Capsicum annuum [Mejia-Cordova 2005]
- 55 °C (97% loss of activity within 15 min at atmospheric pressure, no inactivation at pressures above 200 MPa up to at least 700 MPa); Aspergillus aculeatus [Dirix 2005]
- 55 °C (almost 50% loss of activity after 5 min); Citrus sinensis [Savary 2002]
- 55 °C (incubation at 55°C, atmospheric pressure an pH 4.5 for 10 min, more than 90% loss of activity, more than 75% of activity remaining after 30 min at 100 MPa); Aspergillus aculeatus [Duvetter 2005]
- 55 °C (no inactivation at pressures above 400 MPa up to at least 700 MPa); Aspergillus aculeatus [Dirix 2005]
- 55 °C (pH 4.0, inactivation); Athelia rolfsii [Yoshihara 1977]
- 55 °C (rapid inactivation at temperatures above 55°C); Capsicum annuum [Castro 2004]
- 55 °C (stable); Acrocylindrium sp. [Kimura 1973]
- 55 °C (stable up to, sharp inactivation above); Aspergillus oryzae [Kitamoto 1999]
- 55-60 °C (at pH 5.0 and a high ionic strength (0.5 M), the enzyme shows a high thermostability (inactivation at temperatures above 60°C), an enhancement of its heat stability is observed at pH 7.0 and temperatures above 55°C, addition of NaCl increases the thermal stability at pH 5.0 and 7.0, while addition of CaCl2 has no influence, regarding the thermal stability in the presence of NaCl at neutral pH, there is complete inactivation at 65°C and no increase of stability at temperatures above 65°C, adding sugars and adding polyols has a positive effect on heat stability); Aspergillus aculeatus [Plaza 2008]
- 55-60 °C (purified recombinant enzyme, pH 3.8, 1 h, about 20% activity remaining); Aspergillus niger [Zhang 2018]
- 55-70 °C (PME thermal degradation kinetics, modeling, overview); Daucus carota, Lactuca sativa [Rico 2007]
- 55-80 °C (z-values for thermal inactivation range from 5 to 6.5 °C, z-value: temperature increase necessary to obtain a 10fold decrease of the time needed for 90% reduction of enzyme activity); Solanum lycopersicum [Fachin 2002]
- 60 °C (10 min, inactivation); Phytophthora infestans [Foerster 1988]
- 60 °C (15 min stable, loss of activity after 15 min); Solanum lycopersicum [Anthon 2006]
- 60 °C (20 min, about 50% loss of activity of the soluble enzyme, about 20% loss of activity of the immobilized enzyme); Solanum lycopersicum [Markovic 1985a]
- 60 °C (45% of activity remaining after 8 min); Citrus sinensis [Do Amaral 2005]
- 60 °C (5 min, thermolabile isozyme, complete inactivation); Solanum lycopersicum [Plaza 2007]
- 60 °C (50% of activity lost within 5 min); Capsicum annuum [Castro 2004]
- 60 °C (complete loss of activity after 2 min); Dickeya chrysanthemi [Laurent 2000]
- 60 °C (complete loss of activity after 5 min); Dickeya chrysanthemi [Shevchik 1996]
- 60 °C (inactivation at atmospheric pressure); Solanum lycopersicum [Van Den Broeck 2000]
- 60 °C (purified native enzyme, 10 min, retaining 60% activity); Carica papaya [Kotnala 2018]
- 60-80 °C (maximal thermostability in Bis-Tris buffer, pH 6.7, supplemented with 60% glycerol and 1.25 M NaCl); Cucumis sativa [Guiavarc'h 2003]
- 60-80 °C (maximal thermostability in citrate buffer, pH 4.5, supplemented with 50% glycerol, addition of sucrose and trehalose increase thermal stability); Solanum lycopersicum [Guiavarc'h 2003]
- 60-80 °C (the enzyme retains more than 90% activity at 60°C for 60 min. At 70°C, the enzyme loses 46 and 61% activity in 30 and 60 min, respectively. Activity is completely abolished at 80°C after 5 min of incubation); Datura inoxia, Datura stramonium, Datura metel [Dixit 2013]
- 60-90 °C (kinetic model for thermal inactivation of multiple PME, kinetics, at pH 3.5-4.5, overview); Citrus aurantiifolia, Citrus aurantium [Tribess 2006]
- 62 °C (1 min, 50% inactivation); Citrus nobilis [Rillo 1992]
- 63-91 °C (thermostability of the enzyme from juice of different cultivars, overview); Citrus sinensis, Citrus reticulata, Citrus reticulata × Citrus sinensis [Carbonell 2006]
- 64 °C (inactivation above at atmospheric pressure); Musa acuminata [Ly-Nguyen 2003]
- 65 °C (20 min, about 75% loss of activity of the soluble enzyme, about 20% loss of activity of the immobilized enzyme); Aspergillus foetidus [Markovic 1985a]
- 65 °C (20 min, complete loss of activity of the soluble enzyme, about 50% loss of activity of the immobilized enzyme); Solanum lycopersicum [Markovic 1985a]
- 65 °C (complete loss of activity after 5 min); Citrus sinensis [Savary 2002]
- 65 °C (native enzyme stable for 30 min, 60% of activity remaining after 2 h); Ficus pumila var. awkeotsang [Peng 2005]
- 65 °C (progressive loss of activity even at high pressure conditions); Aspergillus aculeatus [Dirix 2005]
- 65-80 °C (PME I and PME III retain about the 80% of their activity after 4 min of incubation at 65°C, whereas PME II retains 60% of activity, PME I is more resistant at 80°C than the other PME isoforms, retaining about 9% of its activity after 30 s where PME II and PME III retain only 1% of their activity); Citrus bergamia [Laratta 2008]
- 68 °C (more than 90% of activity lost within 5 min); Capsicum annuum [Castro 2004]
- 70 °C; Cucumis sativus, Acrocylindrium sp. [Versteeg 1979]
- 70 °C (10 min, complete inactivation); Acrocylindrium sp. [Kimura 1973]
- 70 °C (20% of activity remaining after 2 h); Ficus pumila var. awkeotsang [Peng 2005]
- 70 °C (5 min, 45% loss of activity); Solanum betaceum [de los Santos 2020]
- 70 °C (5 min, thermostable isozyme, complete inactivation); Solanum lycopersicum [Plaza 2007]
- 70 °C (5-15 min, inactivation); Malus sp. [Versteeg 1979]
- 70 °C (activity decreases at temperatures above 70°C); Prunus armeniaca [Ozler 2008]
- 70 °C (complete loss of activity within 5 min); Capsicum annuum [Castro 2004]
- 70 °C (following heating of a crude pulp tissue cell wall extract at 70°C, the activity for the purified isoform PME2 is rapidly lost); Citrus sinensis [Savary 2010]
- 70-90 °C (the immobilized pectinesterase retains 35% of its optimum activity whereas the free pectinesterase is 85% active at 70°C, the free and immobilized pectinesterases retain 40% and 30% of their optimum activities at 80°C, free and immobilized pectinesterase enzymes lose about 95% and 80% of their original activities at 90°C for 45 min); Prunus armeniaca [Karakus 2009]
- 70-90 °C (z-values for thermal inactivation range from 15 to 24 °C, purified enzyme, z-value: temperature increase necessary to obtain a 10fold decrease of the time needed for 90% reduction of enzyme activity); Solanum lycopersicum [Fachin 2002]
- 73-88 °C (z-values for thermal inactivation range from 11 to 27.8 °C, enzyme from tomato juice, z-value: temperature increase necessary to obtain a 10fold decrease of the time needed for 90% reduction of enzyme activity); Solanum lycopersicum [Fachin 2002]
- 75 °C (10% of activity after 60 min); Capsicum annuum [Mejia-Cordova 2005]
- 75 °C (increase in activity after 30 min of incubation); Psidium guajava [Leite 2005]
- 80 °C; Prunus avium, Medicago sativa, Malus sp., Carica papaya [Versteeg 1979]
- 80 °C (1 min, complete loss of activity); Carica papaya [Lourenco 1984]
- 80 °C (2 min, 17% loss of activity); Citrus sinensis [Cameron 1996]
- 80 °C (5 min, partially purified enzyme, inactivation); Solanum lycopersicum [Duvetter 2006]
- 80 °C (5 min, purified enzyme, inactivation); Aspergillus aculeatus [Duvetter 2006]
- 80 °C (5-15 min, complete inactivation); Solanum lycopersicum, Citrus sinensis [Versteeg 1979]
- 80 °C (7.6% of activity remaining after 1 min); Citrus sinensis [Do Amaral 2005]
- 80-85 °C (the protein melting curve of CtPME gives a peak at 80°C. The peak is shifted to 85°C in the presence of 5 mM Ca2+ ions, and the addition of 5 mM EDTA shifts back the melting peak to 80°C); Acetivibrio thermocellus [Rajulapati 2017]
- 85 °C (5-15 min, inactivation); Carica papaya [Versteeg 1979]
- 85 °C (more than 50% of activity remaining after 1 min treatment, less than 10% of activity remaining after 3 min treatment); Citrus sinensis [Ingallinera 2005]
- 85 °C (purified enzyme, 10 min, inactivation); Citrus sinensis, Arabidopsis thaliana, Botrytis cinerea [L'Enfant 2015]
- 85-95 °C (5% of activity after 5 min); Capsicum annuum [Mejia-Cordova 2005]
- 90 °C; Phaseolus vulgaris [Versteeg 1979]
- 90 °C (5-15 min, inactivation); Vitis sp., Sclerotinia libertiana [Versteeg 1979]
- 90 °C (complete inactivation within 1 min); Citrus sinensis [Do Amaral 2005]
- 90 °C (slight loss of activity within the first 4 h of incubation, then activity increases and remains high until at least 8 h of total incubation time); Psidium guajava [Leite 2005]
- 90 °C (temperature required for total inactivation); Solanum betaceum [de los Santos 2020]
- 95 °C (no inactivation after 30 s, 51% loss of activity after 60 s); Citrus sinensis [Cameron 1996]
- 98 °C (purified PME1 specific activity increases by 9.63% after 60 min incubation at 98°C, while purified PME2 retains 66% of its specific activity); Malpighia glabra [de Assis 2007]

References:
[Foerster 1988] Foerster, H. Pectinesterases from Phytophthora infestans (1988), Methods Enzymol., 161, 355-361.
[Markovic 1985a] Markovic, O.; Machova, E. Immobilization of pectin esterase from tomatoes and Aspergillus foetidus on various supports (1985), Collect. Czech. Chem. Commun., 50, 2021-2027.
[Finzenhagen 1984] Finzenhagen, U.; Emeis, C.C. Pectinesterase from yeast Cryptococcus albidus (1984), Eur. Congr. Biotechnol., 3, 397-401.
[Lourenco 1984] Lourenco, E.J.; Catutani, A.T. Purification and properties of pectinesterase from papaya (1984), J. Sci. Food Agric., 35, 1120-1127.
[Lim 1983] Lim, J.Y.; Fujio, Y.; Ueda, S. Purification and characterization of pectinesterase and pectin lyase from Aspergillus oryzae A-3 (1983), J. Appl. Biochem., 5, 91-98.
[Ueda 1982] Ueda, S.; Fujio, Y.; Lim, H.Y. Production and some properties of pectic enzymes from Aspergillus oryzae A-3 (1982), J. Appl. Biochem., 4, 524-532.
[Versteeg 1979] Versteeg, C. Pectinesterases from the orange fruit - their purification, general characteristics and juice cloud destabilizating properties (1979), Agric. Res. Rep. (Versl. Landbouwkd. Onderz.), 892, 1-109.
[Yoshihara 1977] Yoshihara, O.; Matsuo, T.; Kaji, A. Purification and properties of acid pectinesterase from Corticium rolfsii (1977), Agric. Biol. Chem., 41, 2335-2341.
[Manabe 1973] Manabe, M. Purification and properties of Citrus natsudaidai pectinesterase (1973), Agric. Biol. Chem., 37, 1487-1491.
[Kimura 1973] Kimura, H.; Uchino, F.; Mizushima, S. Purification and properties of pectinesterase from Acrocylindrium (1973), Agric. Biol. Chem., 37, 1209-1210.
[Kitamoto 1999] Kitamoto, N.; Okada, H.; Yoshino, S.; Ohmiya, K.; Tsukagoshi, N. Pectin methylesterase gene (pmeA) from Aspergillus oryzae KBN616: its sequence analysis and overexpression, and characterization of the gene product (1999), Biosci. Biotechnol. Biochem., 63, 120-124.
[Cameron 1996] Cameron, R.G.; Grohmann, K. Purification and characterization of a thermally tolerant pectin methylesterase from a commercial Valencia fresh frozen orange juice. (1996), J. Agric. Food Chem., 44, 458-462.
[Pitkänen 1992] Pitkänen, K.; Heikinheimo, R.; Pakkanen, R. Purification and characterization of Erwinia chrysanthemi B374 pectin methylesterase produced by Bacillus subtilis (1992), Enzyme Microb. Technol., 14, 832-836.
[Shevchik 1996] Shevchik, V.E.; Condemine, G.; Hugouvieux-Cotte-Pattat, N.; Robert-Baudouy, J. Characterization of pectin methylesterase B, an outer membrane lipoprotein of Erwinia chrysanthemi 3937 (1996), Mol. Microbiol., 19, 455-466.
[Rillo 1992] Rillo, L.; Castaldo, D.; Giovane, A.; Servillo, L.; Balestrieri, G.; Quagliuolo, L. Purification and properties of pectin methylesterase from mandarin orange fruit. (1992), J. Agric. Food Chem., 40, 591-593.
[Semenova 2003] Semenova, M.V.; Grishutin, S.G.; Gusakov, A.V.; Okunev, O.N.; Sinitsyn, A.P. Isolation and properties of pectinases from the fungus Aspergillus japonicus (2003), Biochemistry (Moscow), 68, 559-569.
[Ly Nguyen 2002] Ly Nguyen, B.; Van Loey, A.; Fachin, D.; Verlent, I.; Indrawati; Hendrickx, M.; Hendrickx, I.M. Purification, characterization, thermal, and high-pressure inactivation of pectin methylesterase from bananas (cv Cavendish) (2002), Biotechnol. Bioeng., 78, 683-691.
[Fachin 2002] Fachin, D.; Van Loey, A.M.; Nguyen, B.L.; Verlent, I.; Indrawati; Hendrickx, M.E. Comparative Study of the inactivation kinetics of pectin methylesterase in tomato juice and purified form (2002), Biotechnol. Prog., 18, 739-744.
[Laurent 2000] Laurent, F.; Kotoujansky, A.; Bertheau, Y. Overproduction in Escherichia coli of the pectin methylesterase A from Erwinia chrysanthemi 3937: one-step purification, biochemical characterization, and production of polyclonal antibodies (2000), Can. J. Microbiol., 46, 474-480.
[Guiavarc'h 2003] Guiavarc'h, Y.; Sila, D.; Duvetter, T.; Van Loey, A.; Hendrickx, M. Influence of sugars and polyols on the thermal stability of purified tomato and cucumber pectinmethylesterases: a basis for TTI development (2003), Enzyme Microb. Technol., 33, 544-555.
[Van Den Broeck 2000] Van Den Broeck, I.; Ludikhuyze, L.R.; Van Loey, A.M.; Hendrickx, M.E. Effect of temperature and/or pressure on tomato pectinesterase activity (2000), J. Agric. Food Chem., 48, 551-558.
[Savary 2002] Savary, B.J.; Hotchkiss, A.T.; Cameron, R.G. Characterization of a salt-independent pectin methylesterase purified from valencia orange peel (2002), J. Agric. Food Chem., 50, 3553-3558.
[Ly-Nguyen 2003] Ly-Nguyen, B.; Van Loey, A.M.; Smout, C.; Verlent, I.; Duvetter, T.; Hendrickx, M.E. Effect of mild-heat and high-pressure processing on banana pectin methylesterase: a kinetic study (2003), J. Agric. Food Chem., 51, 7974-7979.
[Dirix 2005] Dirix, C.; Duvetter, T.; Loey, A.V.; Hendrickx, M.; Heremans, K. The in situ observation of the temperature and pressure stability of recombinant Aspergillus aculeatus pectin methylesterase with Fourier transform IR spectroscopy reveals an unusual pressure stability of beta-helices (2005), Biochem. J., 392, 565-571.
[Ingallinera 2005] Ingallinera, B.; Barbagallo, R.N.; Spagna, G.; Palmeri, R.; Todaro, A. Effects of thermal treatments on pectinesterase activity determined in blood oranges juices (2005), Enzyme Microb. Technol., 36, 258-263.
[Duvetter 2005] Duvetter, T.; Van Loey, A.; Smout, C.; Verlent, I.; Nguyen, B.L.; Hendrickx, M. Aspergillus aculeatus pectin methylesterase: study of the inactivation by temperature and pressure and the inhibition by pectin methylesterase inhibitor (2005), Enzyme Microb. Technol., 36, 385-390.
[Leite 2005] Leite, K.M.d.S.C.; Tadiotti, A.C.; Baldochi, D.; Oliveira, O.M.M.F. Partial purification, heat stability and kinetic characterization of the pectinmethylesterase from Brazilian guava, Paluma cultivars (2005), Food Chem., 94, 565-572.
[Mejia-Cordova 2005] Mejia-Cordova, S.M.; Montanez, J.C.; Aguilar, C.N.; de la Luz Reyes-Vega, M.; de la Garza, H.; Hours, R.A.; Contreras-Esquivel, J.C. Extraction of pectinesterase from Jalapeno chili pepper (Capsicum annuum) and its thermal stability (2005), Food Sci. Biotechnol., 14, 185-189.
[Castro 2004] Castro, S.M.; Van Loey, A.; Saraiva, J.A.; Smout, C.; Hendrickx, M. Activity and process stability of purified green pepper (Capsicum annuum) pectin methylesterase (2004), J. Agric. Food Chem., 52, 5724-5729.
[Peng 2005] Peng, C.C.; Hsiao, E.S.; Ding, J.L.; Tzen, J.T. Functional expression in pichia pastoris of an acidic pectin methylesterase from jelly fig (Ficus awkeotsang) (2005), J. Agric. Food Chem., 53, 5612-5616.
[Anthon 2006] Anthon, G.E.; Barrett, D.M. Characterization of the temperature activation of pectin methylesterase in green beans and tomatoes (2006), J. Agric. Food Chem., 54, 204-211.
[Do Amaral 2005] Do Amaral, S.H.; De Assis, S.A.; Oliveira, O.M.M.D.F. Partial purification and characterization of pectin methylesterase from orange (Citrus sinensis) CV. Pera-Rio (2005), J. Food Biochem., 29, 367-380.
[Rico 2007] Rico, D.; Martin-Diana, A.B.; Barry-Ryan, C.; Henehan, G.T.; Frias, J.M. Simultaneous modelling of the thermal degradation kinetics of pectin methylesterase in lettuce (Lactuca sativa L.) and carrot (Daucus carota L.) extracts: analysis of seasonal variation and tissue type (2007), Biosci. Biotechnol. Biochem., 71, 2383-2392.
[Carbonell 2006] Carbonell, J.V.; Contreras, P.; Carbonell, L.; Navarro, J.L. Pectin methylesterase activity in juices from mandarins, oranges and hybrids (2006), Eur. Food Res. Technol., 222, 478.
[Duvetter 2006] Duvetter, T.; Fraeye, I.; Sila, D.N.; Verlent, I.; Smout, C.; Hendrickx, M.; Van Loey, A. Mode of de-esterification of alkaline and acidic pectin methyl esterases at different pH conditions (2006), J. Agric. Food Chem., 54, 7825-7831.
[Plaza 2007] Plaza, L.; Duvetter, T.; Monfort, S.; Clynen, E.; Schoofs, L.; Van Loey, A.M.; Hendrickx, M.E. Purification and thermal and high-pressure inactivation of pectinmethylesterase isoenzymes from tomatoes (Lycopersicon esculentum): a novel pressure labile isoenzyme (2007), J. Agric. Food Chem., 55, 9259-9265.
[Harrison 2006] Harrison, J.E.; Beveridge, T.H. Pectinesterase activity and proximate analyses of sea buckthorn juices (2006), J. Food Sci., 71, C23-C27.
[Tribess 2006] Tribess, T.B.; Tadini, C.C. Inactivation kinetics of pectin methylesterase in orange juice as a function of pH and temperature/time process conditions (2006), J. Sci. Food Agric., 86, 1328-1335.
[de Assis 2007] de Assis, S.A.; Martins, A.B.; Oliveira, O.M. Purification and characterization of pectin methylesterase from acerola (Malpighia glabra L.) (2007), J. Sci. Food Agric., 87, 1845-1849.
[De-la-Pena 2008] De-la-Pena, C.; Badri, D.V.; Vivanco, J.M. Novel role for pectin methylesterase in Arabidopsis: A new function showing ribosome-inactivating protein (RIP) activity (2008), Biochim. Biophys. Acta, 1780, 773-783.
[Arotupin 2008] Arotupin, D.J.; Akinyosoye, F.A.; Onifade, A.K. Purification and characterization of pectin methylesterase from Aspergillus repens isolated from cultivated soil (2008), Afr. J. Biotechnol., 7, 1991-1998.
[Riener 2009] Riener, J.; Noci, F.; Cronin, D.A.; Morgan, D.J.; Lyng, J.G. Combined effect of temperature and pulsed electric fields on pectin methyl esterase inactivation in red grapefruit juice (Citrus paradisi) (2009), Eur. Food Res. Technol., 228, 373-379.
[Laratta 2008] Laratta, B.; De Masi, L.; Minasi, P.; Giovane, A. Pectin methylesterase in Citrus bergamia R.: purification, biochemical characterization and sequence of the exon related to the enzyme active site (2008), Food Chem., 110, 829-837.
[Plaza 2008] Plaza, L.; Duvetter, T.; Van der Plancken, I.; Meersman, F.; Van Loey, A.; Hendrickx, M. Influence of environmental conditions on thermal stability of recombinant Aspergillus aculeatus pectinmethylesterase (2008), Food Chem., 111, 912-920.
[Carvalho 2008] Carvalho, A.B.; de Assis, S.A.; Leite, K.M.; Bach, E.E.; Oliveira, O.M. Pectin methylesterase activity and ascorbic acid content from guava fruit, cv. Predilecta, in different phases of development (2008), Int. J. Food Sci. Nutr., 60, 255-265.
[Zhi 2008] Zhi, X.; Zhang, Y.; Hu, X.; Wu, J.; Liao, X. Inactivation of apple pectin methylesterase induced by dense phase carbon dioxide (2008), J. Agric. Food Chem., 56, 5394-5400.
[Hirsch 2008] Hirsch, A.R.; Foerch, K.; Neidhart, S.; Wolf, G.; Carle, R. Effects of thermal treatments and storage on pectin methylesterase and peroxidase activity in freshly squeezed orange juice (2008), J. Agric. Food Chem., 56, 5691-5699.
[Sampedro 2008] Sampedro, F.; Rodrigo, D.; Hendrickx, M. Inactivation kinetics of pectin methyl esterase under combined thermal-high pressure treatment in an orange juice-milk beverage (2008), J. Food Eng., 86, 133-139.
[Karakus 2009] Karakus, E.; Pekyardimci, S. Immobilization of apricot pectinesterase (Prunus armeniaca L.) on porous glass beads and its characterization (2009), J. Mol. Catal. B, 56, 13-19.
[Dedeurwaerder 2009] Dedeurwaerder, S.; Menu-Bouaouiche, L.; Mareck, A.; Lerouge, P.; Guerineau, F. Activity of an atypical Arabidopsis thaliana pectin methylesterase (2009), Planta, 229, 311-321.
[Ozler 2008] Ozler, A.; Karakus, E.; Pekyardimci, S. Purification and biochemical characteristics of pectinesterase from Malatya apricot (Prunus armeniaca L.) (2008), Prep. Biochem. Biotechnol., 38, 358-375.
[Karakus 2008] Karakus, E.; Ozler, A.; Pekyardimci, S. Noncovalent immobilization of pectinesterase (Prunus armeniaca L.) onto bentonite (2008), Artif. Cells Blood Substit. Immobil. Biotechnol., 36, 535-550.
[Hirsch 2011] Hirsch, A.; Alexandra, K.; Carle, R.; Neidhart, S. Impact of minimal heat-processing on pectin methylesterase and peroxidase activity in freshly squeezed Citrus juices (2011), Eur. Food Res. Technol., 232, 71-81.
[Savary 2010] Savary, B.; Vasu, P.; Nunez, A.; Cameron, R. Identification of thermolabile pectin methylesterases from sweet orange fruit by peptide mass fingerprinting (2010), J. Agric. Food Chem., 58, 12462-12468.
[Tu 2014] Tu, T.; Bai, Y.; Luo, H.; Ma, R.; Wang, Y.; Shi, P.; Yang, P.; Meng, K.; Yao, B. A novel bifunctional pectinase from Penicillium oxalicum SX6 with separate pectin methylesterase and polygalacturonase catalytic domains (2014), Appl. Microbiol. Biotechnol., 98, 5019-5028.
[Dixit 2013] Dixit, S.; Upadhyay, S.K.; Singh, H.; Pandey, B.; Chandrashekar, K.; Verma, P.C. Pectin methylesterase of Datura species, purification, and characterization from Datura stramonium and its application (2013), Plant Signal. Behav., 8, e25681.
[Kant 2012] Kant, S.; Gupta, R. Purification of pectin methylesterase from Lycopersicon esculentum and its application (2012), Protein Pept. Lett., 19, 1205-1211.
[Torres 2016] Torres, E.F.; Gonzalez-M, G.; Klotz, B.; Rodrigo, D. Effects of high hydrostatic pressure and temperature increase on Escherichia coli spp. and pectin methyl esterase inactivation in orange juice (2016), Food Sci. Technol. Int., 22, 173-180 .
[Habrylo 2018] Habrylo, O.; Evangelista, D.E.; Castilho, P.V.; Pelloux, J.; Henrique-Silva, F. The pectinases from Sphenophorus levis Potential for biotechnological applications (2018), Int. J. Biol. Macromol., 112, 499-508 .
[L'Enfant 2015] L'Enfant, M.; Domon, J.M.; Rayon, C.; Desnos, T.; Ralet, M.C.; Bonnin, E.; Pelloux, J.; Pau-Roblot, C. Substrate specificity of plant and fungi pectin methylesterases identification of novel inhibitors of PMEs (2015), Int. J. Biol. Macromol., 81, 681-691 .
[Zhang 2018] Zhang, Z.; Dong, J.; Zhang, D.; Wang, J.; Qin, X.; Liu, B.; Xu, X.; Zhang, W.; Zhang, Y. Expression and characterization of a pectin methylesterase from Aspergillus niger ZJ5 and its application in fruit processing (2018), J. Biosci. Bioeng., 126, 690-696 .
[Kotnala 2018] Kotnala, B.; N, S.M.; Vasu, P. Purification and characterization of a salt-dependent pectin methylesterase from Carica papaya fruit mesocarp-exocarp tissue (2018), J. Food Sci., 83, 2062-2070 .
[Uenal 2015] Uenal, M.U.e.; Sener, A. Extraction and characterization of pectin methylesterase from Alyanak apricot (Prunus armeniaca L) (2015), J. Food Sci. Technol., 52, 1194-1199 .
[Rajulapati 2017] Rajulapati, V.; Goyal, A. Molecular cloning, expression and characterization of pectin methylesterase (CtPME) from Clostridium thermocellum (2017), Mol. Biotechnol., 59, 128-140 .
[de los Santos 2020] de los Santos, M.; Jacobi, S.; Miñarro, M.; Balsalobre, J.; Guillén, A.; Gorbe, M. Kinetic characterization, thermal and pH inactivation study of peroxidase and pectin methylesterase from tomato (Solanum betaceum) (2020), Food Sci. Technol., 40, 273-279 .